DUSP3: pathway-derived functional interactions
Reactome functional interaction network. Organism: Homo sapiens.

- DUSP3 inhibits (-) [inhibition] DUSP4, DUSP6, DUSP7.
- DUSP3 is functionally linked, without direction, to [catalysis, inhibition] MAPK1, MAPK3, MAPK7.
- DUSP3 is functionally linked, without direction, to [same complex, same reaction] VRK3.